A lipid-related gene of Mus musculus (LIPID MAPS Proteome Database).

GO function: oxidoreductase activity, acting on the aldehyde or oxo group of donors, disulfide as acceptor (IEA)
GO process: response to cAMP (IEA); response to glucocorticoid (IEA); response to nutrient (IEA)
GO component: mitochondrion (IDA)
Domains: Dehydrogenase, E1 component; Thiamin diphosphate-binding fold

This is Bckdha, branched chain ketoacid dehydrogenase E1, alpha polypeptide (Mus musculus).